CD81: pathway-derived functional interactions
Reactome functional interaction network. Organism: Homo sapiens.

CD81 is functionally linked, without direction, to [same complex, shared input] C3, CR2.
CD81 is functionally linked, without direction, to [same complex] CD19, CD21, IFITM1.
CD81 is functionally linked, without direction, to [shared input] ITGA4, ITGB1.